A drug

[Properties]
* Formula: C6534H10066N1726O2056S44
* Exact mass: 147014.3881
* Mol weight: 147105.10
* Type: Peptide Monoclonal antibody
* Sequence: (Heavy chain) QVQLQQPGAE LVRPGASVKL SCKASGYTFT SYWINWVKQR PGQGLEWIGN IYPSDSYTNY NQKFKDKATL TVDKSSSTAY MQLSSPTSED SAVYYCTRSW RGNSFDYWGQ GTTLTVSSAS TKGPSVFPLA PSSKSTSGGT AALGCLVKDY FPEPVTVSWN SGALTSGVHT FPAVLQSSGL YSLSSVVTVP SSSLGTQTYI CNVNHKPSNT KVDKRVEPKS CDKTHTCPPC PAPELLGGPS VFLFPPKPKD TLMISRTPEV TCVVVDVSHE DPEVKFNWYV DGVEVHNAKT KPREEQYNST YRVVSVLTVL HQDWLNGKEY KCKVSNKALP APIEKTISKA KGQPREPQVY TLPPSREEMT KNQVSLTCLV KGFYPSDIAV EWESNGQPEN NYKTTPPVLD SDGSFFLYSK LTVDKSRWQQ GNVFSCSVMH EALHNHYTQK SLSLSPGK (Light chain) DIVMTQSPSS LTVTAGEKVT MSCKSSQSLL NSGNQKNYLT WYQQKPGQPP KLLIYWASTR ESGVPDRFTG SGSGTDFTLT ISSVQAEDLA VYYCQNDYSY PFTFGSGTKL EIKRTVAAPS VFIFPPSDEQ LKSGTASVVC LLNNFYPREA KVQWKVDNAL QSGNSQESVT EQDSKDSTYS LSSTLTLSKA DYEKHKVYAC EVTHQGLSSP VTKSFNRGEC (Disulfide bridge: H22-H96, H145-H201, H221-L220, H227-H'227, H230-H'230, H262-H322, H368-H426, H'22-H'96, H'145-H'201, H'221-L'220, H'262-H'322, H'368-H'426, L23-L94, L140-L200, L'23-L'94, L'140-L'200)

[Efficacy]
* Antineoplastic, Anti-claudin 18.2 antibody

[Diseases]
* Gastric or gastroesophageal junction adenocarcinoma (HER2 negative, claudin 18.2 positive)

[Targets]
* CLDN18

[Pathways of the targets]
* Cell adhesion molecule (CAM) interaction (hsa04514)
* Tight junction (hsa04530)
* Leukocyte transendothelial migration (hsa04670)

The drug described above: Zolbetuximab (USAN/INN)
KEGG drug D11527
Also called: Zolbetuximab (genetical recombination) (JAN); Vyloy (TN)

[Classification]
* Anatomical Therapeutic Chemical (ATC) classification > L ANTINEOPLASTIC AND IMMUNOMODULATING AGENTS > L01 ANTINEOPLASTIC AGENTS > L01F MONOCLONAL ANTIBODIES AND ANTIBODY DRUG CONJUGATES > L01FX Other monoclonal antibodies and antibody drug conjugates > L01FX31 Zolbetuximab
* USP drug classification > Antineoplastics > Molecular Target Inhibitors > Anti-CLDN18.2 Antibodies > Zolbetuximab
* Therapeutic category of drugs in Japan > 4  Agents affecting cellular function > 42  Antineoplastics > 429  Miscellaneous > 4291  Other Antitumors
* Target-based classification of drugs > Cell surface molecules and ligands > Other cell surface molecules > Other > CLDN18
* New drug approvals in the USA [br08319.html] > New molecular entities and new therapeutic biological products
* New drug approvals in Europe [br08329.html] > European public assessment reports (EPAR) authorised medicine
* New drug approvals in Japan [br08318.html] > Drugs with new active ingredients
* New drug approvals in the USA, Europe and Japan [br08328.html] > Approval dates by FDA, EMA and PMDA
* Pharmacogenomic biomarkers [br08341.html] > Somatic variations in targeted cancer therapies

[Comment]
* Therapeutic category: 4291
* ATC code: L01FX31
* Product: D11527<JP/US>

[Cross-references]
* CAS: 1496553-00-4
* PubChem: 384585503
